MNXR193892: reaction in the MetaNetX namespace

Reaction: (R)-Dihydrodaidzein = (S)-Dihydrodaidzein
Mass and charge balanced.
Compounds:
- (R)-Dihydrodaidzein (MNXM1132901; keggC:C22556), C15H12O4, charge 0, SMILES O=C1C2=C(C=C(O)C=C2)OC[C@H]1C1=CC=C(O)C=C1
- (S)-Dihydrodaidzein (MNXM11374; keggC:C22557), C15H12O4, charge 0, SMILES O=C1C2=C(C=C(O)C=C2)OC[C@@H]1C1=CC=C(O)C=C1
EC numbers: 5.1.-.-; 5.1.99

The same reaction in each source database:
- KEGG R13055: (R)-Dihydrodaidzein <=> (S)-Dihydrodaidzein
- MetaCyc RXN-22410: (R)-dihydrodaidzein <=> (S)-dihydrodaidzein
